# APOBR, apolipoprotein B receptor (Macaca mulatta)

Lipid-related gene in the LIPID MAPS Proteome Database (LMP013811). Gene ID 705950. UniProt F6YSW2.

Synonyms: APOB48R;
Alternate names: apolipoprotein B receptor; apolipoprotein B48 receptor;
Map Location: chromosome:20
GO function: very-low-density lipoprotein particle receptor activity (IEA)
GO process: lipid transport (IEA); triglyceride metabolic process (IEA)
GO component: membrane (IEA)
Domains: Apolipoprotein B receptor